CMP-3-deoxy-D-manno-octulosonate biosynthesis in Yersinia pseudotuberculosis serotype O:1b (strain IP 31758)

Class: Nucleotide-sugar biosynthesis

Sub-pathway: CMP-3-deoxy-D-manno-octulosonate from 3-deoxy-D-manno-octulosonate and CTP
Step 1 of 1: 3-deoxy-manno-octulosonate cytidylyltransferase, gene kdsB (YpsIP31758_2571), UniProt A7FJV8, EC 2.7.7.38
  3-deoxy-alpha-D-manno-oct-2-ulosonate + CTP = CMP-3-deoxy-beta-D-manno-octulosonate + diphosphate [RHEA:23448]
  Location: Cytoplasm
  Evidence for the pathway: by sequence model
